Reaction: a quinol (MNXM56807) + O2 (MNXM735438) + methane (MNXM739586) = methanol (MNXM729799) + a quinone (MNXM740099) + H2O (WATER)
Mass and charge balanced.
Compounds:
- a quinol (MNXM56807; chebi:24646), C6H2O2*4, charge 0, SMILES [*]C1=C([*])C(O)=C([*])C([*])=C1O
- O2 (MNXM735438; chebi:15379), O2, charge 0, SMILES O=O
- methane (MNXM739586; chebi:16183), CH4, charge 0, SMILES [H]C([H])([H])[H]
- methanol (MNXM729799; chebi:17790), CH4O, charge 0, SMILES [H]OC([H])([H])[H]
- a quinone (MNXM740099; chebi:132124), C6O2*4, charge 0, SMILES [*]C1=C([*])C(=O)C([*])=C([*])C1=O
- H2O (WATER; mnx:WATER), H2O, charge 0, SMILES [H]O[H]

The same reaction in each source database:
- Rhea: methane + a quinol + O2 = a quinone + methanol + H2O

Names: methane monooxygenase (particulate)
EC numbers: 1.14.18.3 (methane monooxygenase (particulate))
Source identifiers: Rhea 30355
MetaNetX MNXR166652
